# Thiamine Drug Metabolism Action Pathway (SMP0142623, PW144291)

Organism: Homo sapiens
Category: Drug Action

## Compounds and other labels in the diagram
Thiamine